Organism: Homo sapiens
Source: UniProt tissue, tissue

Members (6):
ADAMTS16, JUN, KCNS1, MID2, TNK1, TRPM5

Category: Adult prostate